2,4-dihydroxy-N-(4-hydroxyphenyl)benzamide
organism not stated, Comparative Toxicogenomics Database, MeSH C585912

2,4-dihydroxy-N-(4-hydroxyphenyl)benzamide results in decreased phosphorylation of protein:
- IRF3, STAT1, STAT3 (PMID 24144632)

2,4-dihydroxy-N-(4-hydroxyphenyl)benzamide results in decreased activity of protein:
- JAK2, TBK1 (PMID 24144632)
